Subunit: RBFA
Organism: Homo sapiens

Complexes listed under this subunit:
- METTL15, RBFA [PDB, hu.MAP2, hu.MAP3; PDB:8ipm, PDB:8ipl]